A human signalling or metabolic network element (an asterisk marks a variant)

Definition
(AURKA,AURKB) -| PP1 -- CENPE+(SKAP+Astrin) == NDC80C

Steps
1) (AURKA,AURKB) inhibits PP1 (PPP1CA+PPP1CB+PPP1CC).
2) PP1 binds CENPE+(SKAP+Astrin) (CENPE+(KNSTRN+SPAG5)).
3) CENPE+(SKAP+Astrin) forms a complex with NDC80C (NDC80+NUF2+SPC24+SPC25).

Genes
AURKA; aurora kinase A (GeneID 6790)
AURKB; aurora kinase B (GeneID 9212)
PPP1CA; protein phosphatase 1 catalytic subunit alpha (GeneID 5499)
PPP1CB; protein phosphatase 1 catalytic subunit beta (GeneID 5500)
PPP1CC; protein phosphatase 1 catalytic subunit gamma (GeneID 5501)
CENPE; centromere protein E (GeneID 1062)
KNSTRN; kinetochore localized astrin (SPAG5) binding protein (GeneID 90417)
SPAG5; sperm associated antigen 5 (GeneID 10615)
NDC80; NDC80 kinetochore complex component (GeneID 10403)
NUF2; NUF2 component of NDC80 kinetochore complex (GeneID 83540)
SPC24; SPC24 component of NDC80 kinetochore complex (GeneID 147841)
SPC25; SPC25 component of NDC80 kinetochore complex (GeneID 57405)

Name of this network: CENPE interaction with NDC80 complex
KEGG network element N01531, Homo sapiens
Type: Reference

Network maps
Regulation of kinetochore-microtubule interactions (nt06515)

References
Huang Y et al. CENP-E kinesin interacts with SKAP protein to orchestrate accurate chromosome segregation in mitosis. J Biol Chem 287:1500-9 (2012) doi:10.1074/jbc.M111.277194
Kern DM et al. Astrin-SKAP complex reconstitution reveals its kinetochore interaction with microtubule-bound Ndc80. Elife 6:e26866 (2017) doi:10.7554/eLife.26866
Liu D et al. Human NUF2 interacts with centromere-associated protein E and is essential for a stable spindle microtubule-kinetochore attachment. J Biol Chem 282:21415-24 (2007) doi:10.1074/jbc.M609026200
Yu KW et al. Mechanisms of kinesin-7 CENP-E in kinetochore-microtubule capture and chromosome alignment during cell division. Biol Cell 111:143-160 (2019) doi:10.1111/boc.201800082
